Fgd1: innate immunity interactions
Curated in InnateDB. Organism: Mus musculus.

Cttn physically associates with Fgd1 (physical association). anti tag coimmunoprecipitation, fibroblast, kidney, PMID 12913069
Cttn physically associates with Fgd1 (physical association). two hybrid, PMID 12913069